4-(alpha-(4-allyl-2,5-dimethyl-1-piperazinyl)-3-methoxybenzyl)-N,N-diethylbenzamide
Homo sapiens, Comparative Toxicogenomics Database, MeSH C088464

4-(alpha-(4-allyl-2,5-dimethyl-1-piperazinyl)-3-methoxybenzyl)-N,N-diethylbenzamide results in decreased activity of protein:
- KCNH2 (PMID 28551711)
